Glyoxylate and dicarboxylate metabolism in Arabidopsis thaliana
Subsystem of Published model iRS1597, a genome-scale metabolic model of Arabidopsis thaliana. It holds 8 reactions and 14 genes.
The model file names no subsystems; reactions are grouped by the subsystem or pathway that their identifiers have in BiGG, VMH, KEGG or MetaCyc, so a group may be only a fragment of its pathway.

reaction | equation | compartment | EC | gene rule | PMID
R00009_x: hydrogen-peroxide:hydrogen-peroxide oxidoreductase | 2 H2O2 -> 2 H2O + Oxygen | peroxisome | - | CAT3 or CAT1 or CAT2 | -
R00475_x: Glycolate:oxygen 2-oxidoreductase | H2O2 + Glyoxylate -> Oxygen + Glycolate | peroxisome | - | GOX2 or GOX3 | -
R00519_x: Formate:NAD+ oxidoreductase | NADH + CO2 <-> NAD+ + Formate | peroxisome | - | FDH | -
R01334_p: 2-Phosphoglycolate phosphohydrolase | H2O + 2-Phosphoglycolate -> Orthophosphate + Glycolate | plastid | - | - | -
R03140_p: D-Ribulose 1,5-bisphosphate oxygenase | 2 H+ + 3-Phospho-D-glycerate + 2-Phosphoglycolate -> Oxygen + D-Ribulose 1,5-bisphosphate | plastid | - | (RBCS1A and RBCS1A) and (RBCS3B and RBCS3B) and (RBCS2B and RBCS2B) and (RBCS1B and RBCS1B) and (rbcL and rbcL) | -
R01221_c: glycine synthase; | NAD+ + Glycine + Tetrahydrofolate <-> NADH + CO2 + NH3 + H+ + 5,10-Methylenetetrahydrofolate | cytoplasm | - | AT1G11860 | -
R01221_m: glycine synthase; | NAD+ + Glycine + Tetrahydrofolate <-> NADH + CO2 + NH3 + H+ + 5,10-Methylenetetrahydrofolate | mitochondrion | - | AT1G11860 | -
R00021_p: L-glutamate:ferredoxin oxidoreductase (transaminating) | 10 2-Oxoglutarate + 10 L-Glutamine + 7 Reduced ferredoxin -> 20 L-Glutamate + 7 Oxidized ferredoxin | plastid | - | GLU2 or GLU1 | -

Genes: CAT3, CAT1, CAT2, GOX2, GOX3, FDH, RBCS1A, RBCS3B, RBCS2B, RBCS1B, rbcL, AT1G11860, GLU2, GLU1